L-Cysteine_biomass (cpd29803) in ModelSEED biochemistry

Formed in:
- L-Cysteinyl-tRNA(Cys) <=> tRNA(Cys) + L-Cysteine_biomass (rxn31120)
- L-Cysteine <=> L-Cysteine_biomass (rxn34281)